Pathway figure: Mechanisms of resistance to BRAF and MEK inhibitors and clinical update of US Food and Drug Administration-approved targeted therapy in advanced melanoma.
Paper: Mechanisms of resistance to BRAF and MEK inhibitors and clinical update of US Food and Drug Administration-approved targeted therapy in advanced melanoma. Sunilkumar Kakadia, et al. Onco Targets Ther. 2018;11:7095-7107. PMC6200076, F1
Automatic matches of the figure's words to Homo sapiens gene names (unchecked): BRAF, MTOR, SGK1

Caption: MAPK–PI3K–Akt pathway and BRAFV600 mutation in melanoma.Notes: MAPK pathway in normal cells (left), where growth factors bound to RTK result in phosphorylation of Ras kinase, which further activates downstream kinases (Raf–MEK–ERK and PI3K–Akt–mTOR) and regulates the activities of several transcription factors responsible for cell growth, survival, and proliferation. BRAFV600 mutations in melanoma lead to constitutive activation of the MAPK pathway, which leads to uncontrolled cell survival, growth, and proliferation in malignant melanoma (right) that might be reversed, at least temporarily, by treatment with BRAF inhibitors.
